MNXR162059: Phospholipid: diacylglycerol acyltransferase (16:0/16:0/18:3(6Z,9Z,12Z))

Reaction: Phosphatidylethanolamine(14:0/18:3(6Z,9Z,12Z)) + 1,2-dihexadecanoyl-sn-glycerol = Triacylglycerol (16:0/16:0/18:3(6Z,9Z,12Z)) + 1-tetradecanoyl-sn-glycero-3-phosphoethanolamine
Not balanced or not checked.
Compounds:
- Phosphatidylethanolamine(14:0/18:3(6Z,9Z,12Z)) (MNXM1093841; biggM:pe140183n6)
- 1,2-dihexadecanoyl-sn-glycerol (MNXM3132; chebi:82929), C35H68O5, charge 0, SMILES CCCCCCCCCCCCCCCC(=O)OC[C@H](CO)OC(=O)CCCCCCCCCCCCCCC
- Triacylglycerol (16:0/16:0/18:3(6Z,9Z,12Z)) (MNXM1094175; biggM:tag160160183n6)
- 1-tetradecanoyl-sn-glycero-3-phosphoethanolamine (MNXM1369092; chebi:84299), C19H40NO7P, charge 0, SMILES CCCCCCCCCCCCCC(=O)OC[C@@H](O)COP(=O)([O-])OCC[NH3+]

The same reaction in each source database:
- BiGG PLDAGAT_PALM_PALM_GLNA_PE_9_c (Phospholipid: diacylglycerol acyltransferase (16:0/16:0/18:3(6Z,9Z,12Z))): 1-Acyl-sn-glycero-3-phosphoethanolamine (n-C14:0) + Triacylglycerol (16:0/16:0/18:3(6Z,9Z,12Z)) = 1,2-Diacyl-sn-glycerol (dihexadecanoyl, n-C16:0) + Phosphatidylethanolamine(14:0/18:3(6Z,9Z,12Z))
